Organism: Streptomyces coelicolor (strain ATCC BAA-471 / A3(2) / M145)

Member: Phosphatidylglycerol--prolipoprotein diacylglyceryl transferase 1, gene lgt1 (SCO2034), UniProt Q9S2U8, EC 2.5.1.145
  L-cysteinyl-[prolipoprotein] + a 1,2-diacyl-sn-glycero-3-phospho-(1'-sn-glycerol) = an S-1,2-diacyl-sn-glyceryl-L-cysteinyl-[prolipoprotein] + sn-glycerol 1-phosphate + H(+) [RHEA:56712]
  Location: Cell membrane; Multi-pass membrane protein
  Evidence for the pathway: by sequence model
Member: Phosphatidylglycerol--prolipoprotein diacylglyceryl transferase 2, gene lgt2 (SCO7822), UniProt Q9FBW3, EC 2.5.1.145
  L-cysteinyl-[prolipoprotein] + a 1,2-diacyl-sn-glycero-3-phospho-(1'-sn-glycerol) = an S-1,2-diacyl-sn-glyceryl-L-cysteinyl-[prolipoprotein] + sn-glycerol 1-phosphate + H(+) [RHEA:56712]
  Location: Cell membrane; Multi-pass membrane protein
  Evidence for the pathway: by sequence model

Pathway: lipoprotein biosynthesis (diacylglyceryl transfer) (protein modification) in Streptomyces coelicolor (strain ATCC BAA-471 / A3(2) / M145).
